# ZBTB16/ZBTB32
Type: complex
Organism: Homo sapiens
Identifier: SIGNOR-C80
Members: ZBTB16, ZBTB32

Curated causal relations that act on it:
1. ZBTB16 (Zinc finger and BTB domain-containing protein 16) is a component of ZBTB16/ZBTB32 (complex).
  Evidence (PMID 10572087; Homo sapiens): We show that fazf is a transcriptional repressor and it readily forms heterodimers with plzf.
2. ZBTB32 (Zinc finger and BTB domain-containing protein 32) is a component of ZBTB16/ZBTB32 (complex).
  Evidence (PMID 10572087; Homo sapiens): We show that fazf is a transcriptional repressor and it readily forms heterodimers with plzf.